clcn2a (ZFIN:ZDB-GENE-070705-19)
Organism: Danio rerio
Type: Gene Ontology causal activity model

Annotated activities:
- clcn2a has chloride channel activity [PMID 25236920]
Other statements:
- clcn2a (located in cell junction) [PMID 25236920]